Organism: Homo sapiens
Source: CORUM
Cell line: in vitro
Purification: coimmunoprecipitation; fluorescence technology
Reference: PMID 9151686

Subunits (7):
- AP3S1 (adaptor related protein complex 3 subunit sigma 1): AP-3 complex subunit sigma-1
- AP3B2 (adaptor related protein complex 3 subunit beta 2): AP-3 complex subunit beta-2
- AP3S2 (adaptor related protein complex 3 subunit sigma 2): AP-3 complex subunit sigma-2
- AP3D1 (adaptor related protein complex 3 subunit delta 1): AP-3 complex subunit delta-1
- AP3M2 (adaptor related protein complex 3 subunit mu 2): AP-3 complex subunit mu-2
- AP3M1 (adaptor related protein complex 3 subunit mu 1): AP-3 complex subunit mu-1
- AP3B1 (adaptor related protein complex 3 subunit beta 1): AP-3 complex subunit beta-1

Complex: AP3 adaptor complex
The adaptor protein complex AP-3 has been shown to function in the sorting of proteins to the endosomal/lysosomal system (PMID: 9151686).
Functions: lysosome; vacuole; protein targeting; intracellular protein transport; post-Golgi vesicle-mediated transport; endocytosis; protein transport; vesicle-mediated transport
